MNXR142793: Dolichyl-diphosphate phosphohydrolase, human (liver)

Reaction: Dolichol phosphate, human liver homolog (MNXM145597) + 10 phosphate (MNXM9) = Dolichol diphosphate, human liver homolog (MNXM148228) + 10 H2O (WATER)
Not balanced or not checked.

The same reaction in each source database:
- BiGG DOLDPP_Ler (Dolichyl-diphosphate phosphohydrolase, human (liver)): H+ + Phosphate + 0.1 Dolichol phosphate, human liver homolog = H2O H2O + 0.1 Dolichol diphosphate, human liver homolog
- BiGG HMR_7256 (Dolichyl-Diphosphate Phosphohydrolase): H+ + Phosphate + 0.1 Dolichol phosphate, human liver homolog = H2O H2O + 0.1 Dolichol diphosphate, human liver homolog
